(3R)-beta-phenylalanine---CoA ligase / medium-chain acyl-CoA ligase
KEGG ortholog K28328
EC: 6.2.1.78, 6.2.1.2

Reactions catalysed
- ATP + L-beta-Phenylalanine + CoA <=> AMP + Diphosphate + beta-Phenylalanoyl-CoA (R13496)

Pathways
- Diterpenoid biosynthesis (map00904)
- Biosynthesis of secondary metabolites (map01110)

Functional classification
- Enzymes > 6. Ligases > 6.2  Forming carbon-sulfur bonds > 6.2.1  Acid-thiol ligases > 6.2.1.2  medium-chain acyl-CoA ligase
- Enzymes > 6. Ligases > 6.2  Forming carbon-sulfur bonds > 6.2.1  Acid-thiol ligases > 6.2.1.78  (3R)-beta-phenylalanine---CoA ligase

Cross-references
- COG: COG0318

References
- Koetsier MJ et al. Aminoacyl-coenzyme A synthesis catalyzed by a CoA ligase from Penicillium chrysogenum. FEBS Lett 585:893-8 (2011) doi:10.1016/j.febslet.2011.02.018
